Triggering and amplification of the Wnt/Beta-catenin pathway in osteocytes in response to load
Osteocytes, Mechanosensing and Wnt Signaling. Lynda F. Bonewald, et al. Bone. ;42(4):606-615. PMC2349095, F2

Triggering and amplification of the Wnt/β-catenin pathway in osteocytes in response to load. Mechanical load applied to bone (ε) is perceived by the osteocyte through an unknown mechanism, although fluid flow induced through the lacunarcanalicular system may be a critical component of this perception, ‘step 1’. Perception of load (strain) triggers a number of intracellular responses including the release of PGE2, ‘2’ through a poorly understood mechanism into the lacunar-canalicular fluid where it can act in an autocrine and/or paracrine fashion. Connexin-43 hemichannels (CX43 HC) in this PGE2 and integrin proteins appear to be involved. Binding of PGE2 to its EP2 and/or EP4 receptor, ‘3’, leads to a downstream inhibition of GSK-3β, ‘5’ (likely mediated by Akt, ‘4’) and the intracellular accumulation of free β-catenin, ‘6’. (Integrin activation can also lead to Akt activation and GSK-3β inhibition.) New evidence suggests that ER may participate in the nuclear translocation of β-catenin, ‘7’ which leads to changes in the expression of a number of key target genes ‘8’. One of the apparent consequences is the reduction in sclerostin and Dkk1,’9’ with increased expression of Wnt, ‘10’ (which one or ones is unknown). The net result of these changes is to create a permissive environment for the binding of Wnt to Lrp5-Fz and an amplification of the load signal, ‘11’. (See text for more details and references)

Possible Homo sapiens genes, matched automatically to the figure's text: LRP5, ILK, SOST, TF
